# nipa
Organism: Homo sapiens
Source: Surfaceome, functional category of intercellular communication
Parent category: transporter

Members (4):
- NIPAL1, NIPAL2, NIPAL3, NIPAL4